Pathway: 7,8-dihydroneopterin triphosphate biosynthesis
Organism: Mycobacterium bovis (strain BCG / Tokyo 172 / ATCC 35737 / TMC 1019)

Class: Cofactor biosynthesis

Sub-pathway: 7,8-dihydroneopterin triphosphate from GTP
Step 1 of 1: GTP cyclohydrolase 1, gene folE (JTY_3674), UniProt C1AI67, EC 3.5.4.16
  GTP + H2O = 7,8-dihydroneopterin 3'-triphosphate + formate + H(+) [RHEA:17473]
  Evidence for the pathway: by sequence model
